deoxypyridinoline
Homo sapiens, Comparative Toxicogenomics Database, MeSH C036020

Effects on cell and tissue processes:
- [Lead results in increased positive regulation of bone resorption] which results in increased abundance of deoxypyridinoline, in Urine (PMID 23247522)
